Protein: USP4 (ubiquitin specific peptidase 4)
Species: Homo sapiens
Database: PhosphoSitePlus regulatory sites
Protein type: DEUBIQUITINASE; EC 3.4.19.12; Oncoprotein; Protease; Ubiquitin conjugating system; Ubiquitin-specific protease
UniProt: Q13107

Modified sites with a known effect (1):
- S445 phosphorylation: NHRLRNDsVIVDTFH | domain UCH | function: protein stabilization; molecular association, regulation; intracellular localization; enzymatic activity, induced | process: signaling pathway regulation | protein binding: 14-3-3 sigma (induced); 14-3-3 zeta (disrupted); 14-3-3 eta (induced) | PMID 22706160
